The One Electron Transmembrane Transfer Complex (DsrMKJOP) Family (TC 5.B.12)

Transporter Classification Database family. Class 5: Transmembrane Electron Carriers; subclass 5.B: Transmembrane 1-electron transfer carriers. Superfamily: Iron-Sulfur Protein (ISP) Superfamily. 3 transport systems.

5.B.12.1.1  Transmembrane one electron carrier complex, DsrMJKOP (Pires et al. 2006). See family description for the properties of the 5 constituent proteins.
Example: DsrMJKOP of Desulfovibrio desulfuricans
Substrates: electron
Proteins: SFW35598 - SFW35598.1 putative sulfite reductase-associated electron transfer protein DsrM - Desulfovibrio desulfuricans - 6 TMS; SFW35622 - SFW35622.1 putative sulfite reductase-associated electron transfer protein DsrK - Desulfovibrio desulfuricans; SFW35637 - SFW35637.1 putative sulfite reductase-associated electron transfer protein DsrJ - Desulfovibrio desulfuricans - 1 TMS; SFW35650 - SFW35650.1 putative sulfite reductase-associated electron transfer protein DsrO - Desulfovibrio desulfuricans - 1 TMS; SFW35666 - SFW35666.1 putative sulfite reductase-associated electron transfer protein DsrP - Desulfovibrio desulfuricans - 10 TMS

5.B.12.1.2  DsrMKJOP complex of 1 electron carriers; transfer electrons from the periplasm to the cytoplasm of the Gram negative bacterial cell (Dörries et al. 2016).
Example: DsrMKJOP of Desulfococcus multivorans DsrM, 333 aas and 7 or 8 TMSs, AOY60341 DsrK, 540 aas and 0 TMSs, AOY60340, iron-surfur subunit DsrJ, 129 aas and 1 TMS, AOY60339, cytochrome c subunit DsrO, 265 aas and 1 TMS, AOY60338, iron-sulfur subunit DsrP, 385 aas and 10 TMSs, AOY60337
Proteins: AOY60341 - AOY60341.1 DsrM: predicted redox complex linked to DsrAB, transmembrane subunit - Desulfococcus multivorans - 7 TMS; AOY60340 - AOY60340.1 DsrK: predicted redox complex linked to DsrAB, iron-sulfur binding subunit - Desulfococcus multivorans; AOY60339 - AOY60339.1 DsrJ: predicted redox complex linked to DsrAB, cytochrome c subunit - Desulfococcus multivorans - 1 TMS; AOY60338 - AOY60338.1 DsrO: predicted redox complex linked to DsrAB, iron-sulfur binding subunit - Desulfococcus multivorans - 1 TMS; AOY60337 - AOY60337.1 DsrP: predicted redox complex linked to DsrAB, transmembrane subunit - Desulfococcus multivorans - 10 TMS

5.B.12.1.3  One electron transfer complex, DsrKMJOP.
Example: DsrKMJOP of Allochromatium vinosum (Chromatium vinosum)
Proteins: D3RSN8 - DsrK - Allochromatium vinosum (strain ATCC 17899 / DSM 180 / NBRC 103801 / NCIMB 10441 / D) - 2 TMS; D3RSN7 - DsrM - Allochromatium vinosum (strain ATCC 17899 / DSM 180 / NBRC 103801 / NCIMB 10441 / D) - 5 TMS; D3RSP0 - DsrJ - Allochromatium vinosum (strain ATCC 17899 / DSM 180 / NBRC 103801 / NCIMB 10441 / D) - 1 TMS; D3RSP1 - DsrO - Allochromatium vinosum (strain ATCC 17899 / DSM 180 / NBRC 103801 / NCIMB 10441 / D) - 1 TMS; D3RSP2 - DsrP - Allochromatium vinosum (strain ATCC 17899 / DSM 180 / NBRC 103801 / NCIMB 10441 / D) - 10 TMS